Candidate Homo sapiens genes, from OCR of the figure and alias matching: ADAM10, CDH1, CTNNB1

Caption: A schematic illustration of ADAM10 regulates E-cadherin/β-catenin signaling pathway which in turn is regulated by miR-122-5p
Paper: ADAM10 promotes cell growth, migration, and invasion in osteosarcoma via regulating E-cadherin/β-catenin signaling pathway and is regulated by miR-122-5p. Quan Yuan, et al. Cancer Cell Int. 2020;20:99. PMC7106760, F8
Pathway figure: Schematic illustration of ADAM10 regulates E-cadherin/Beta-catenin signaling pathway which in turn is regulated by miR-122-5p
